MNXR103818: RE3167

Reaction: 3(S)-hydroxy-10,13,16-all-cis-docosatrienoyl-CoA = Trans,cis,cis,cis-2,10,13,16-docosatetraenoyl-CoA + H2O
Mass and charge balanced.
Compounds:
- 3(S)-hydroxy-10,13,16-all-cis-docosatrienoyl-CoA (MNXM1101987; biggM:CE4844), C43H68N7O18P3S, charge -4, SMILES CCCCC/C=C\C/C=C\C/C=C\CCCCCC[C@H](O)CC(=O)SCCNC(=O)CCNC(=O)[C@H](O)C(C)(C)COP(=O)([O-])OP(=O)([O-])OC[C@@H]1O[C@H](N2C=NC3=C(N)N=CN=C32)[C@H](O)[C@@H]1OP(=O)([O-])[O-]
- Trans,cis,cis,cis-2,10,13,16-docosatetraenoyl-CoA (MNXM730155; biggM:CE4846), C43H66N7O17P3S, charge -4, SMILES CCCCC/C=C\C/C=C\CC=CCCCCCC/C=C/C(=O)SCCNC(=O)CCNC(=O)[C@H](O)C(C)(C)COP(=O)([O-])OP(=O)([O-])OC[C@@H]1O[C@H](N2C=NC3=C(N)N=CN=C32)[C@H](O)[C@@H]1OP(=O)([O-])[O-]
- H2O (WATER; mnx:WATER), H2O, charge 0, SMILES [H]O[H]

The same reaction in each source database:
- BiGG RE3167C (RE3167): H2O H2O + Trans,cis,cis,cis-2,10,13,16-docosatetraenoyl-CoA = 3(S)-hydroxy-10,13,16-all-cis-docosatrienoyl-CoA
